Pathway figure: Metabolome view of pathway enrichment analysis comparing LAC patients and controls
Paper: Neutral Desorption Extractive Electrospray Ionization Mass Spectrometry Analysis Sputum for Non-Invasive Lung Adenocarcinoma Detection. Qiaoling Zheng, et al. Onco Targets Ther. 2021;14:469-479. PMC7816046, F4
Automatic matches of the figure's words to Homo sapiens gene names (unchecked): IMPACT

Caption: The metabolome view of pathway enrichment analysis comparing LAC patients and controls. (A) Overview of the most important metabolomic changes observed by ND-EESI-MS in sputum of lung adenocarcinoma patients, 1: Sphingolipid metabolism, 2: Tyrosine metabolism, 3: Ubiquinone and other terpenoid-quinone biosynthesis, 4: Arginine and proline metabolism, 5: Linoleic acid metabolism. (B) Metabolic network showing significant differences in sphingolipid metabolism, fatty acid metabolism, carnitine synthesis and Warburg effect, etc.
